MNXR158109: Uptake via Octn2 Transporter into Extracellular Space

Reaction: Na(+) [side 1] + (2E)-hexadecenoylcarnitine [side 1] = Na(+) [side 2] + (2E)-hexadecenoylcarnitine [side 2]
Mass and charge balanced. Transport between compartments.

The same reaction in each source database:
- BiGG HDD2CRNte2 (Uptake via Octn2 Transporter into Extracellular Space): Sodium [cytosol] + Trans-Hexadec-2-enoyl carnitine [cytosol] = Sodium [extracellular] + Trans-Hexadec-2-enoyl carnitine [extracellular]
- VMH HDD2CRNte2: Sodium [extracellular] + trans-Hexadec-2-enoyl carnitine [extracellular] => Sodium [cytosol] + trans-Hexadec-2-enoyl carnitine [cytosol]
